Bronchiectasis with or without elevated sweat chloride
KEGG disease H00892
Category: Respiratory system disease

Bronchiectasis is a condition in which the airways are permanently dilated due to recurrent inflammation or infection. In many cases, the cause is unknown but recently some of the patients have been shown to have mutations in the epithelial sodium channel ENaC. Furthermore, a three-fold significant increase in incidence of several rare ENaC polymorphisms was found in the patients.

[Genes]
* (BESC1) SCNN1B (sodium channel epithelial 1 subunit beta)
* (BESC2) SCNN1A (sodium channel epithelial 1 subunit alpha)
* (BESC3) SCNN1G (sodium channel epithelial 1 subunit gamma)

[Pathways]
* Aldosterone-regulated sodium reabsorption (hsa04960)

[Classification]
* Human diseases in ICD-11 classification > 12 Diseases of the respiratory system > Certain lower respiratory tract diseases > CA24  Bronchiectasis

[Cross-references]
* ICD-11: CA24
* MeSH: D001987
* OMIM: 211400 613021 613071

[References]
* Rademacher J and Welte T. Bronchiectasis-diagnosis and treatment. Dtsch Arztebl Int 108:809-15 (2011) PMID:22211147 [description, gene]
* Sheridan MB et al. Mutations in the beta-subunit of the epithelial Na+ channel in patients with a cystic fibrosis-like syndrome. Hum Mol Genet 14:3493-8 (2005) PMID:16207733 [BESC1]
* Azad AK et al. Mutations in the amiloride-sensitive epithelial sodium channel in patients with cystic fibrosis-like disease. Hum Mutat 30:1093-103 (2009) PMID:19462466 [BESC2]
* Fajac I et al. Could a defective epithelial sodium channel lead to bronchiectasis. Respir Res 9:46 (2008) PMID:18507830 [BESC3]
